Transcription factor: HOXB4 (homeobox B4)
Organism: Homo sapiens
Source: CollecTRI
Content: signed transcription factor to target gene interactions collected from curated and text-mined resources

Activated targets (5):
- ITGA2B (integrin subunit alpha 2b): GEREDB; PMID 20599537
- PGR (progesterone receptor): ExTRI, NTNU curated; PMID 10875927
- ITGB3 (integrin subunit beta 3): GEREDB; PMID 20599537
- IGFBP1 (insulin like growth factor binding protein 1): SIGNOR; PMID 12489992
- CASP8AP2 (caspase 8 associated protein 2): GEREDB; PMID 14697356

Targets with no sign in the literature, counted as activated by default (6):
- AXIN1 (axin 1): GEREDB; PMID 18257073
- HOXB4 (homeobox B4): ExTRI; PMID 11085749, 12791656, 19549386, 23028422
- NFYA (nuclear transcription factor Y subunit alpha): ExTRI; PMID 12135926
- PRDM16 (PR/SET domain 16): ExTRI; PMID 25082879
- PROM1 (prominin 1): TRRUST; PMID 15735039
- SCAI (suppressor of cancer cell invasion): ExTRI; PMID 12748289
